Air Pollutants (part 51 of 72)
Homo sapiens, Comparative Toxicogenomics Database, MeSH D000393

- [Air Pollutants results in increased abundance of Particulate Matter] which results in decreased expression of RNR2 mRNA (PMID 38200189)
- [Smoke results in increased abundance of Air Pollutants] which results in decreased expression of RNR2 mRNA (PMID 38245732)
- [Air Pollutants results in increased abundance of Particulate Matter] which results in increased expression of RNU2-22P mRNA (PMID 38156290)
- [Air Pollutants results in increased abundance of Particulate Matter] which results in decreased expression of RNU4ATAC mRNA (PMID 38156290)
- [[Coal results in increased abundance of Smoke] which results in increased abundance of Air Pollutants] which results in decreased expression of RNU5B-1 mRNA (PMID 26468118)
- [Air Pollutants results in increased abundance of Particulate Matter] which results in decreased expression of RNVU1-4 mRNA (PMID 38156290)
- [Smoke results in increased abundance of Air Pollutants] which results in decreased expression of RNY1 mRNA (PMID 38245732)
- [Air Pollutants results in increased abundance of Particulate Matter] which results in decreased expression of RNY3 mRNA (PMID 38156290)
- [Air Pollutants results in increased abundance of [Acrolein co-treated with methacrylaldehyde co-treated with alpha-pinene co-treated with Ozone]] which results in decreased expression of RO60 mRNA (PMID 32699268)
- [Air Pollutants results in increased abundance of Particulate Matter] which results in decreased expression of ROBO1 mRNA (PMID 37586242)
- [Air Pollutants results in increased abundance of Particulate Matter analog] which results in increased expression of ROBO3 mRNA (PMID 38156290)
- [Air Pollutants results in increased abundance of Particulate Matter] which results in increased expression of ROBO3 mRNA (PMID 38156290)
- [Air Pollutants results in increased abundance of Particulate Matter] which results in decreased expression of ROGDI mRNA (PMID 38156290)
- [Air Pollutants results in increased abundance of Particulate Matter] which results in decreased expression of ROM1 mRNA (PMID 38156290, 38200189)
- [Smoke results in increased abundance of Air Pollutants] which results in increased expression of ROPN1B mRNA (PMID 38245732)
- [Air Pollutants results in increased abundance of Ozone] which affects the expression of ROPN1L mRNA (PMID 35430440)
- [Smoke results in increased abundance of Air Pollutants] which results in increased expression of ROPN1L mRNA (PMID 38245732)
- [Air Pollutants results in increased abundance of Particulate Matter analog] which results in increased expression of ROR1 mRNA (PMID 38156290)
- [Air Pollutants results in increased abundance of Particulate Matter] which results in decreased expression of ROR1 mRNA (PMID 37586242)
- [Air Pollutants results in increased abundance of Particulate Matter] which results in decreased expression of ROR2 mRNA (PMID 38156290)
- [Smoke results in increased abundance of Air Pollutants] which results in increased expression of RP1 mRNA (PMID 38245732)
- [Air Pollutants results in increased abundance of Ozone] which affects the expression of RP2 mRNA (PMID 35430440)
- [Air Pollutants results in increased abundance of Particulate Matter] which results in decreased expression of RP2 mRNA (PMID 37586242)
- [Air Pollutants results in increased abundance of Particulate Matter] which results in decreased expression of RP9 mRNA (PMID 37586242)
- [Air Pollutants results in increased abundance of Particulate Matter] which results in increased expression of RP9 mRNA (PMID 38156290)
- [Air Pollutants results in increased abundance of Particulate Matter] which results in decreased expression of RPA1 mRNA (PMID 37586242)
- [Air Pollutants results in increased abundance of Particulate Matter] which results in decreased expression of RPA2 mRNA (PMID 37586242)
- [Air Pollutants results in increased abundance of Particulate Matter] which results in decreased expression of RPA3 mRNA (PMID 37586242)
- [Air Pollutants results in increased abundance of Ozone] which affects the expression of RPA4 mRNA (PMID 35430440)
- [Air Pollutants results in increased abundance of [Acrolein co-treated with methacrylaldehyde co-treated with alpha-pinene co-treated with Ozone]] which affects the expression of RPAP1 mRNA (PMID 32699268)
- [Smoke results in increased abundance of Air Pollutants] which results in decreased expression of RPAP2 mRNA (PMID 38245732)
- [Air Pollutants results in increased abundance of Particulate Matter] which results in decreased expression of RPAP3 mRNA (PMID 37586242)
- [Air Pollutants results in increased abundance of Ozone] which affects the expression of RPF1 mRNA (PMID 35430440)
- [Air Pollutants results in increased abundance of Particulate Matter analog] which results in increased expression of RPF2 mRNA (PMID 38156290)
- [Air Pollutants results in increased abundance of Particulate Matter] which results in decreased expression of RPF2 mRNA (PMID 37586242)
- [Air Pollutants results in increased abundance of Particulate Matter] which results in increased expression of RPF2 mRNA (PMID 38156290)
- [Air Pollutants results in increased abundance of Ozone] which affects the expression of RPGR mRNA (PMID 35430440)
- [Smoke results in increased abundance of Air Pollutants] which results in increased expression of RPGR mRNA (PMID 38245732)
- [Air Pollutants results in increased abundance of Ozone] which affects the expression of RPGRIP1 mRNA (PMID 35430440)
- [Air Pollutants results in increased abundance of [Acrolein co-treated with methacrylaldehyde co-treated with alpha-pinene co-treated with Ozone]] which results in increased expression of RPGRIP1L mRNA (PMID 32699268)
- [Smoke results in increased abundance of Air Pollutants] which results in increased expression of RPGRIP1L mRNA (PMID 38245732)
- [Air Pollutants results in increased abundance of Particulate Matter] which results in decreased expression of RPIA mRNA (PMID 37586242)
- [Air Pollutants results in increased abundance of [Acrolein co-treated with methacrylaldehyde co-treated with alpha-pinene co-treated with Ozone]] which results in increased expression of and results in increased oxidation of RPL10 mRNA (PMID 32699268)
- [Air Pollutants results in increased abundance of [Acrolein co-treated with methacrylaldehyde co-treated with alpha-pinene co-treated with Ozone]] which results in increased expression of RPL10A mRNA (PMID 32699268)
- [Air Pollutants results in increased abundance of [Acrolein co-treated with methacrylaldehyde co-treated with alpha-pinene co-treated with Ozone]] which results in increased expression of RPL11 mRNA (PMID 32699268)
- [Air Pollutants results in increased abundance of Ozone] which affects the expression of RPL11 mRNA (PMID 35430440)
- [Air Pollutants results in increased abundance of Particulate Matter] which results in decreased expression of RPL12P20 mRNA (PMID 38156290)
- [Air Pollutants results in increased abundance of [Acrolein co-treated with methacrylaldehyde co-treated with alpha-pinene co-treated with Ozone]] which results in increased oxidation of RPL13 mRNA (PMID 32699268)
- [[Vehicle Emissions results in increased abundance of Air Pollutants] which results in increased abundance of Particulate Matter] which results in increased expression of RPL13A mRNA (PMID 29980036)
- [Air Pollutants results in increased abundance of Particulate Matter] which results in decreased expression of RPL14 mRNA (PMID 37586242)
- [Smoke results in increased abundance of Air Pollutants] which results in decreased expression of RPL14 mRNA (PMID 38245732)
- [Air Pollutants results in increased abundance of [Acrolein co-treated with methacrylaldehyde co-treated with alpha-pinene co-treated with Ozone]] which results in increased oxidation of RPL15 mRNA (PMID 32699268)
- [Air Pollutants results in increased abundance of Particulate Matter] which results in decreased expression of RPL15 mRNA (PMID 37586242)
- [Air Pollutants results in increased abundance of [Acrolein co-treated with methacrylaldehyde co-treated with alpha-pinene co-treated with Ozone]] which results in increased oxidation of RPL17 mRNA (PMID 32699268)
- [[Coal results in increased abundance of Smoke] which results in increased abundance of Air Pollutants] which results in decreased expression of RPL17 mRNA (PMID 26468118)
- [Smoke results in increased abundance of Air Pollutants] which results in decreased expression of RPL17 mRNA (PMID 38245732)
- [Air Pollutants results in increased abundance of [Acrolein co-treated with methacrylaldehyde co-treated with alpha-pinene co-treated with Ozone]] which results in increased expression of RPL17-C18ORF32 mRNA (PMID 32699268)
- [Air Pollutants results in increased abundance of [Acrolein co-treated with methacrylaldehyde co-treated with alpha-pinene co-treated with Ozone]] which results in increased oxidation of RPL18 mRNA (PMID 32699268)
- [Air Pollutants results in increased abundance of Particulate Matter analog] which results in decreased expression of RPL18A mRNA (PMID 38156290)
- [Air Pollutants results in increased abundance of Particulate Matter analog] which results in decreased expression of RPL18AP3 mRNA (PMID 38156290)
- [Air Pollutants results in increased abundance of Particulate Matter] which results in decreased expression of RPL21 mRNA (PMID 35653832)
- [Air Pollutants results in increased abundance of Ozone] which affects the expression of RPL22L1 mRNA (PMID 35430440)
- [Air Pollutants results in increased abundance of Particulate Matter analog] which results in increased expression of RPL22L1 mRNA (PMID 38156290)
- [Air Pollutants results in increased abundance of Particulate Matter] which results in decreased expression of RPL22L1 mRNA (PMID 37586242)
- [Air Pollutants results in increased abundance of Particulate Matter] which results in increased expression of RPL22L1 mRNA (PMID 38156290)
- [Smoke results in increased abundance of Air Pollutants] which results in decreased expression of RPL22L1 mRNA (PMID 38245732)
- [Smoke results in increased abundance of Air Pollutants] which results in decreased expression of RPL23 mRNA (PMID 38245732)
- [Air Pollutants results in increased abundance of Particulate Matter] which results in increased expression of RPL23AP53 mRNA (PMID 37586242)
- [Air Pollutants results in increased abundance of Particulate Matter] which results in decreased expression of RPL24 mRNA (PMID 37586242)
- [Smoke results in increased abundance of Air Pollutants] which results in decreased expression of RPL24 mRNA (PMID 38245732)
- [Air Pollutants results in increased abundance of Ozone] which affects the expression of RPL26 mRNA (PMID 35430440)
- [Smoke results in increased abundance of Air Pollutants] which results in decreased expression of RPL26 mRNA (PMID 38245732)
- [Air Pollutants results in increased abundance of Particulate Matter] which results in decreased expression of RPL26L1 mRNA (PMID 37586242)
- [Air Pollutants results in increased abundance of Particulate Matter] which results in decreased expression of RPL27 mRNA (PMID 37586242)
- [Smoke results in increased abundance of Air Pollutants] which results in decreased expression of RPL27 mRNA (PMID 38245732)
- [Air Pollutants results in increased abundance of [Acrolein co-treated with methacrylaldehyde co-treated with alpha-pinene co-treated with Ozone]] which results in increased expression of RPL27A mRNA (PMID 32699268)
- [Smoke results in increased abundance of Air Pollutants] which results in decreased expression of RPL27A mRNA (PMID 38245732)
- [Air Pollutants results in increased abundance of [Acrolein co-treated with methacrylaldehyde co-treated with alpha-pinene co-treated with Ozone]] which results in increased oxidation of RPL29 mRNA (PMID 32699268)
- [Air Pollutants results in increased abundance of Particulate Matter] which results in decreased expression of RPL29 mRNA (PMID 37586242)
- [Smoke results in increased abundance of Air Pollutants] which results in decreased expression of RPL30 mRNA (PMID 38245732)
- [Air Pollutants results in increased abundance of Particulate Matter] which results in decreased expression of RPL31 mRNA (PMID 37586242)
- [Air Pollutants results in increased abundance of Ozone] which affects the expression of RPL34 mRNA (PMID 35430440)
- [Smoke results in increased abundance of Air Pollutants] which results in decreased expression of RPL34 mRNA (PMID 38245732)
- [Air Pollutants results in increased abundance of Particulate Matter] which results in decreased expression of RPL35 mRNA (PMID 37586242)
- [Smoke results in increased abundance of Air Pollutants] which results in decreased expression of RPL35A mRNA (PMID 38245732)
- [Smoke results in increased abundance of Air Pollutants] which results in decreased expression of RPL36 mRNA (PMID 38245732)
- [Air Pollutants results in increased abundance of [Acrolein co-treated with methacrylaldehyde co-treated with alpha-pinene co-treated with Ozone]] which results in increased expression of RPL36A mRNA (PMID 32699268)
- [Smoke results in increased abundance of Air Pollutants] which results in decreased expression of RPL36A mRNA (PMID 38245732)
- [Air Pollutants results in increased abundance of Particulate Matter] which results in decreased expression of RPL37A-DT mRNA (PMID 38156290)
- [Air Pollutants results in increased abundance of Particulate Matter] which results in decreased expression of RPL38 mRNA (PMID 37586242)
- [Air Pollutants results in increased abundance of Ozone] which affects the expression of RPL39 mRNA (PMID 35430440)
- [Smoke results in increased abundance of Air Pollutants] which results in decreased expression of RPL39 mRNA (PMID 38245732)
- [Air Pollutants results in increased abundance of Particulate Matter] which results in decreased expression of RPL39L mRNA (PMID 37586242)
- [Smoke results in increased abundance of Air Pollutants] which results in decreased expression of RPL41 mRNA (PMID 38245732)
- [Air Pollutants results in increased abundance of [Acrolein co-treated with methacrylaldehyde co-treated with alpha-pinene co-treated with Ozone]] which results in increased oxidation of RPL6 mRNA (PMID 32699268)
- [Air Pollutants results in increased abundance of Ozone] which affects the expression of RPL7 mRNA (PMID 35430440)
- [Air Pollutants results in increased abundance of Ozone] which affects the expression of RPL7L1 mRNA (PMID 35430440)
- [Air Pollutants results in increased abundance of Particulate Matter] which results in decreased expression of RPL7L1 mRNA (PMID 37586242)
- [Smoke results in increased abundance of Air Pollutants] which results in decreased expression of RPL7L1 mRNA (PMID 38245732)
- [Air Pollutants results in increased abundance of [Acrolein co-treated with methacrylaldehyde co-treated with alpha-pinene co-treated with Ozone]] which results in increased expression of RPL9 mRNA (PMID 32699268)
- [Air Pollutants results in increased abundance of Particulate Matter] which results in decreased expression of RPL9 mRNA (PMID 37586242)
- [Smoke results in increased abundance of Air Pollutants] which results in decreased expression of RPL9 mRNA (PMID 38245732)
- [Air Pollutants results in increased abundance of Particulate Matter] which results in decreased expression of RPLP0 mRNA (PMID 37586242)
- [Smoke results in increased abundance of Air Pollutants] which results in decreased expression of RPLP2 mRNA (PMID 38245732)
- [Air Pollutants results in increased abundance of Ozone] which affects the expression of RPN1 mRNA (PMID 35430440)
- [Air Pollutants results in increased abundance of Ozone] which affects the expression of RPP14 mRNA (PMID 35430440)
- [Smoke results in increased abundance of Air Pollutants] which results in decreased expression of RPP25L mRNA (PMID 38245732)
- [[Coal results in increased abundance of Smoke] which results in increased abundance of Air Pollutants] which results in decreased expression of RPP38 mRNA (PMID 26468118)
- [Air Pollutants results in increased abundance of Particulate Matter analog] which results in increased expression of RPP40 mRNA (PMID 38156290)
- [Air Pollutants results in increased abundance of Particulate Matter] which affects the methylation of and affects the expression of RPP40 mRNA (PMID 33212358)
- [Air Pollutants results in increased abundance of Particulate Matter] which results in decreased expression of RPP40 mRNA (PMID 37586242)
- [Air Pollutants results in increased abundance of Particulate Matter] which results in increased expression of RPPH1 mRNA (PMID 37586242)
- [Air Pollutants results in increased abundance of Nitrogen Oxides] which affects the methylation of RPRD1B gene (PMID 34941772)
- [Air Pollutants results in increased abundance of Ozone] which affects the expression of RPRD2 mRNA (PMID 35430440)
- [Air Pollutants results in increased abundance of Particulate Matter analog] which results in decreased expression of RPS11P5 mRNA (PMID 38156290)
- [Air Pollutants results in increased abundance of Particulate Matter] which results in decreased expression of RPS11P5 mRNA (PMID 38156290)
- [Air Pollutants results in increased abundance of Particulate Matter] which results in decreased expression of RPS15 mRNA (PMID 38156290)
- [Air Pollutants results in increased abundance of [Acrolein co-treated with methacrylaldehyde co-treated with alpha-pinene co-treated with Ozone]] which results in decreased expression of RPS15A mRNA (PMID 32699268)
- [Smoke results in increased abundance of Air Pollutants] which results in decreased expression of RPS15A mRNA (PMID 38245732)
- [Air Pollutants results in increased abundance of Particulate Matter] which results in decreased expression of RPS15P4 mRNA (PMID 38156290)
- [Air Pollutants results in increased abundance of [Acrolein co-treated with methacrylaldehyde co-treated with alpha-pinene co-treated with Ozone]] which results in decreased expression of RPS17 mRNA (PMID 32699268)
- [Air Pollutants results in increased abundance of [Acrolein co-treated with methacrylaldehyde co-treated with alpha-pinene co-treated with Ozone]] which results in increased expression of RPS2 mRNA (PMID 32699268)
- [Smoke results in increased abundance of Air Pollutants] which results in decreased expression of RPS21 mRNA (PMID 38245732)
- [Smoke results in increased abundance of Air Pollutants] which results in decreased expression of RPS23 mRNA (PMID 38245732)
- [Air Pollutants results in increased abundance of Ozone] which affects the expression of RPS24 mRNA (PMID 35430440)
- [Air Pollutants results in increased abundance of Particulate Matter] which results in decreased expression of RPS24 mRNA (PMID 37586242)
- [Air Pollutants results in increased abundance of Particulate Matter] which results in decreased expression of RPS24P6 mRNA (PMID 38156290)
- [Air Pollutants results in increased abundance of Particulate Matter] which results in decreased expression of RPS26 mRNA (PMID 37586242)
- [Smoke results in increased abundance of Air Pollutants] which results in decreased expression of RPS27A mRNA (PMID 38245732)
- [Air Pollutants results in increased abundance of [Acrolein co-treated with methacrylaldehyde co-treated with alpha-pinene co-treated with Ozone]] which results in increased expression of RPS27L mRNA (PMID 32699268)
- [Air Pollutants results in increased abundance of Particulate Matter] which results in decreased expression of RPS27L mRNA (PMID 37586242)
- [Smoke results in increased abundance of Air Pollutants] which results in decreased expression of RPS27L mRNA (PMID 38245732)
- [Smoke results in increased abundance of Air Pollutants] which results in decreased expression of RPS28 mRNA (PMID 38245732)
- [Smoke results in increased abundance of Air Pollutants] which results in decreased expression of RPS29 mRNA (PMID 38245732)
- [Air Pollutants results in increased abundance of [Acrolein co-treated with methacrylaldehyde co-treated with alpha-pinene co-treated with Ozone]] which affects the expression of RPS3 mRNA (PMID 32699268)
- [Smoke results in increased abundance of Air Pollutants] which results in decreased expression of RPS4Y1 mRNA (PMID 38245732)
- [Air Pollutants results in increased abundance of Particulate Matter] which results in decreased expression of RPS5 mRNA (PMID 37586242)
- [Air Pollutants results in increased abundance of [Acrolein co-treated with methacrylaldehyde co-treated with alpha-pinene co-treated with Ozone]] which results in increased oxidation of RPS6KA1 mRNA (PMID 32699268)
- [Air Pollutants results in increased abundance of Ozone] which affects the expression of RPS6KA1 mRNA (PMID 35430440)
- [Air Pollutants results in increased abundance of [Acrolein co-treated with methacrylaldehyde co-treated with alpha-pinene co-treated with Ozone]] which results in increased oxidation of RPS6KA2 mRNA (PMID 32699268)
- [Air Pollutants results in increased abundance of Particulate Matter] which results in decreased expression of RPS6KA3 mRNA (PMID 37586242)
- [Air Pollutants results in increased abundance of Ozone] which affects the expression of RPS6KA4 mRNA (PMID 35430440)
- [Air Pollutants results in increased abundance of Ozone] which affects the expression of RPS6KA5 mRNA (PMID 35430440)
- [Air Pollutants results in increased abundance of Particulate Matter] which results in increased expression of RPS6KL1 mRNA (PMID 38156290)
- [Air Pollutants results in increased abundance of [Acrolein co-treated with methacrylaldehyde co-treated with alpha-pinene co-treated with Ozone]] which results in decreased expression of RPS7 mRNA (PMID 32699268)
- [Smoke results in increased abundance of Air Pollutants] which results in decreased expression of RPS7 mRNA (PMID 38245732)
- [Air Pollutants results in increased abundance of Ozone] which affects the expression of RPS8 mRNA (PMID 35430440)
- [Air Pollutants results in increased abundance of Particulate Matter] which results in decreased expression of RPSA mRNA (PMID 37586242)
- [Air Pollutants results in increased abundance of [Acrolein co-treated with methacrylaldehyde co-treated with alpha-pinene co-treated with Ozone]] which results in decreased expression of RPTOR mRNA (PMID 32699268)
- [Air Pollutants results in increased abundance of Particulate Matter] which results in increased expression of RPTOR mRNA (PMID 37586242)
- [Air Pollutants results in increased abundance of Particulate Matter] which results in decreased expression of RPUSD2 mRNA (PMID 37586242)
- [Air Pollutants results in increased abundance of Ozone] which affects the expression of RPUSD3 mRNA (PMID 35430440)
- [Air Pollutants results in increased abundance of [Acrolein co-treated with methacrylaldehyde co-treated with alpha-pinene co-treated with Ozone]] which results in increased expression of RPUSD4 mRNA (PMID 32699268)
- [Air Pollutants results in increased abundance of Ozone] which affects the expression of RPUSD4 mRNA (PMID 35430440)
- [Air Pollutants results in increased abundance of Particulate Matter] which results in increased expression of RRAD mRNA (PMID 38156290)
- [Smoke results in increased abundance of Air Pollutants] which results in increased expression of RRAD mRNA (PMID 38245732)
- [Air Pollutants results in increased abundance of Ozone] which affects the expression of RRAGA mRNA (PMID 35430440)
- [Air Pollutants results in increased abundance of Particulate Matter] which results in decreased expression of RRAGA mRNA (PMID 37586242)
- [Air Pollutants results in increased abundance of Particulate Matter] which results in decreased expression of RRAGB mRNA (PMID 37586242)
- [Air Pollutants results in increased abundance of [Acrolein co-treated with methacrylaldehyde co-treated with alpha-pinene co-treated with Ozone]] which results in decreased expression of RRAGD mRNA (PMID 32699268)
- [Air Pollutants results in increased abundance of Particulate Matter analog] which results in increased expression of RRAGD mRNA (PMID 38156290)
- [Air Pollutants results in increased abundance of Particulate Matter] which results in increased expression of RRAGD mRNA (PMID 38156290)
- [Air Pollutants results in increased abundance of Particulate Matter] which results in decreased expression of RRAS mRNA (PMID 38156290)
- [Air Pollutants results in increased abundance of Particulate Matter] which results in decreased expression of RRAS2 mRNA (PMID 37586242)
- [Air Pollutants results in increased abundance of [Acrolein co-treated with methacrylaldehyde co-treated with alpha-pinene co-treated with Ozone]] which results in decreased expression of and results in increased oxidation of RRBP1 mRNA (PMID 32699268)
- [Air Pollutants results in increased abundance of Ozone] which affects the expression of RRBP1 mRNA (PMID 35430440)
- [Air Pollutants results in increased abundance of Particulate Matter] which results in decreased expression of RRM1 mRNA (PMID 37586242)
- [Air Pollutants results in increased abundance of Particulate Matter] which results in decreased expression of RRM2 mRNA (PMID 37586242)
- [Air Pollutants results in increased abundance of Ozone] which affects the expression of RRM2B mRNA (PMID 35430440)
- [Air Pollutants results in increased abundance of Particulate Matter] which results in decreased expression of RRM2B mRNA (PMID 37586242)
- [Air Pollutants results in increased abundance of Particulate Matter] which results in increased expression of RRM2B mRNA (PMID 38156290)
- [Air Pollutants results in increased abundance of Particulate Matter] which results in decreased expression of RRN3 mRNA (PMID 37586242)
- [Air Pollutants results in increased abundance of Particulate Matter] which results in increased expression of RRN3P2 mRNA (PMID 37586242)
- [Smoke results in increased abundance of Air Pollutants] which results in decreased expression of RRP1 mRNA (PMID 38245732)
- [Air Pollutants results in increased abundance of Particulate Matter] which results in increased expression of RRP12 mRNA (PMID 38156290)
- [Air Pollutants results in increased abundance of Particulate Matter] which results in decreased expression of RRP15 mRNA (PMID 37586242)
- [Air Pollutants results in increased abundance of Particulate Matter] which results in decreased expression of RRP36 mRNA (PMID 37586242)
- [Smoke results in increased abundance of Air Pollutants] which results in increased expression of RRP7A mRNA (PMID 38245732)
- [Air Pollutants results in increased abundance of Particulate Matter analog] which results in increased expression of RRP9 mRNA (PMID 38156290)
- [Air Pollutants results in increased abundance of Particulate Matter] which results in increased expression of RRP9 mRNA (PMID 38156290)
- [Air Pollutants results in increased abundance of Particulate Matter] which results in decreased expression of RRS1 mRNA (PMID 37586242)
- [Smoke results in increased abundance of Air Pollutants] which results in decreased expression of RSAD2 mRNA (PMID 38245732)
- [Air Pollutants results in increased abundance of Particulate Matter] which results in decreased expression of RSBN1 mRNA (PMID 37586242)
- [Air Pollutants results in increased abundance of [Acrolein co-treated with methacrylaldehyde co-treated with alpha-pinene co-treated with Ozone]] which results in increased oxidation of RSL1D1 mRNA (PMID 32699268)
- [Air Pollutants results in increased abundance of Particulate Matter] which results in decreased expression of RSL1D1 mRNA (PMID 37586242)
- [Air Pollutants results in increased abundance of Particulate Matter analog] which results in increased expression of RSL24D1 mRNA (PMID 38156290)
- [Air Pollutants results in increased abundance of Particulate Matter] which results in decreased expression of RSL24D1 mRNA (PMID 37586242)
- [Air Pollutants results in increased abundance of Particulate Matter] which results in increased expression of RSL24D1 mRNA (PMID 38156290)
- [Smoke results in increased abundance of Air Pollutants] which results in increased expression of RSPH1 mRNA (PMID 38245732)
- [Smoke results in increased abundance of Air Pollutants] which results in increased expression of RSPH10B mRNA (PMID 38245732)
- [Smoke results in increased abundance of Air Pollutants] which results in increased expression of RSPH14 mRNA (PMID 38245732)
- [Smoke results in increased abundance of Air Pollutants] which results in increased expression of RSPH4A mRNA (PMID 38245732)
- [Air Pollutants results in increased abundance of Particulate Matter] which results in increased expression of RSPH9 mRNA (PMID 38156290)
- [Smoke results in increased abundance of Air Pollutants] which results in increased expression of RSPH9 mRNA (PMID 38245732)
- [Air Pollutants results in increased abundance of Particulate Matter] which results in decreased expression of RSPO3 mRNA (PMID 37586242)
- [Air Pollutants results in increased abundance of Particulate Matter] which results in increased expression of RSPO4 mRNA (PMID 37586242)
- [Air Pollutants results in increased abundance of [Acrolein co-treated with methacrylaldehyde co-treated with alpha-pinene co-treated with Ozone]] which results in increased expression of RSRC1 mRNA (PMID 32699268)
- [Air Pollutants results in increased abundance of [Acrolein co-treated with methacrylaldehyde co-treated with alpha-pinene co-treated with Ozone]] which results in decreased expression of RSRC2 mRNA (PMID 32699268)
- [Air Pollutants results in increased abundance of [Acrolein co-treated with methacrylaldehyde co-treated with alpha-pinene co-treated with Ozone]] which results in decreased expression of RSRP1 mRNA (PMID 32699268)
- [Air Pollutants results in increased abundance of Ozone] which affects the expression of RSRP1 mRNA (PMID 35430440)
- [Air Pollutants results in increased abundance of Particulate Matter] which results in decreased expression of RTCA mRNA (PMID 37586242)
- [Air Pollutants results in increased abundance of Particulate Matter] which results in increased expression of RTCA mRNA (PMID 38156290)
